an [oxidized DsbG protein] (cpd49007) in ModelSEED biochemistry

formula C10H13N4O4R4S2, charge 1; SMILES *[NH2+][C@H]1CSSC[C@@H](C(*)=O)NC(=O)[C@H](*)NC(=O)[C@H](*)NC1=O

Synonyms: DsbG; DsbGoxidized; YbdP; protein sulfenic acid reductase DsbGoxidized

MetaCyc an-oxidized-DsbG-protein

Formed in:
- peroxiredoxin-(S-hydroxycysteine) + a [reduced DsbG protein] <=> H2O + PROT-CYS + an [oxidized DsbG protein] (rxn57663)
- Proteins-with-incorrect-disulfides + a [reduced DsbG protein] <=> Protein-Red-Disulfides + an [oxidized DsbG protein] (rxn58053)
Consumed in:
- a [reduced DsbD protein] [inside] + an [oxidized DsbG protein] [outside] <=> a [reduced DsbG protein] [outside] + an [oxidized DsbD protein] [inside] (rxn57337)